# Liranaftate (JAN/INN)
KEGG drug D01550
Also called: Zefnart (TN)

## Properties
- Formula: C18H20N2O2S
- Exact mass: 328.1245
- Mol weight: 328.43

## Efficacy
- Antifungal, Ergosterol biosynthesis inhibitor

## Targets
- squalene epoxidase

## Pathways of the targets
- Steroid biosynthesis (ko00100)

## Classification
- Anatomical Therapeutic Chemical (ATC) classification > D DERMATOLOGICALS > D01 ANTIFUNGALS FOR DERMATOLOGICAL USE > D01A ANTIFUNGALS FOR TOPICAL USE > D01AE Other antifungals for topical use > D01AE25 Liranaftate
- Therapeutic category of drugs in Japan > 2  Agents affecting individual organs > 26  Epidermides > 265  Antiparasitic dermatosis agents > 2659  Others
- Antimicrobials > Antifungals > Ergosterol biosynthesis inhibitor > Other ergosterol biosynthesis inhibitor
- New drug approvals in Japan [br08318.html] > Drugs with new active ingredients
- New drug approvals in the USA, Europe and Japan [br08328.html] > Approval dates by FDA, EMA and PMDA

## Comment
- Thiocarbamate
- Therapeutic category: 2659
- ATC code: D01AE25
- Product: D01550<JP>

## Cross-references
- CAS: 88678-31-3
- PubChem: 7848613
- ChEBI: 31775
- PDB-CCD: ULC[PDBj]
- LigandBox: D01550
- J-GLOBAL: J402.975E
